2-pyrone
Homo sapiens, Comparative Toxicogenomics Database, MeSH C584017

Effects on cell and tissue processes:
- 2-pyrone affects positive regulation of apoptotic process, in K562 Cells (PMID 23867916)
- 2-pyrone affects positive regulation of cell death, in Lung, Cell Line, Tumor (PMID 23867916)
- 2-pyrone affects positive regulation of response to DNA damage stimulus, in K562 Cells (PMID 23867916)
